Causal activity model. Organism: Danio rerio.

1. activity of eipr1 [PMID 41058046]
   is causally upstream of or within regulation of neurogenesis [PMID 41058046]

Gene products: eipr1

Model: Regulation of neurogenesis enabled by eipr1 Drer